Organism: Staphylococcus epidermidis (strain ATCC 12228 / FDA PCI 1200)

Sub-pathway: XMP from xanthine
Step 1 of 1: Xanthine phosphoribosyltransferase, gene xpt (SE_2350), UniProt Q8CQR0, EC 2.4.2.22
  XMP + diphosphate = xanthine + 5-phospho-alpha-D-ribose 1-diphosphate [RHEA:10800]
  Location: Cytoplasm
  Evidence for the pathway: by sequence model

Pathway: XMP biosynthesis via salvage pathway (purine metabolism) in Staphylococcus epidermidis (strain ATCC 12228 / FDA PCI 1200).
